Peptidoglycan biosynthesis in Bacteroides fragilis (strain YCH46)

Class: Cell wall biogenesis

Member: D-alanine--D-alanine ligase, gene ddl (BF0490), UniProt Q64Z37, EC 6.3.2.4
  2 D-alanine + ATP = D-alanyl-D-alanine + ADP + phosphate + H(+) [RHEA:11224]
  Cofactors: Mg(2+), Mn(2+)
  Location: Cytoplasm
  Evidence for the pathway: by sequence model
Member: Phospho-N-acetylmuramoyl-pentapeptide-transferase, gene mraY (BF0309), UniProt Q64ZL8, EC 2.7.8.13
  UDP-N-acetyl-alpha-D-muramoyl-L-alanyl-gamma-D-glutamyl-meso-2,6-diaminopimeloyl-D-alanyl-D-alanine + di-trans,octa-cis-undecaprenyl phosphate = di-trans,octa-cis-undecaprenyl diphospho-N-acetyl-alpha-D-muramoyl-L-alanyl-D-glutamyl-meso-2,6-diaminopimeloyl-D-alanyl-D-alanine + UMP [RHEA:28386]
  Cofactors: Mg(2+)
  Location: Cell inner membrane; Multi-pass membrane protein
  Evidence for the pathway: by sequence model
Member: Biosynthetic peptidoglycan transglycosylase, gene mtgA (BF1896), UniProt Q3V815, EC 2.4.99.28
  [GlcNAc-(1->4)-Mur2Ac(oyl-L-Ala-gamma-D-Glu-L-Lys-D-Ala-D-Ala)](n)-di-trans,octa-cis-undecaprenyl diphosphate + beta-D-GlcNAc-(1->4)-Mur2Ac(oyl-L-Ala-gamma-D-Glu-L-Lys-D-Ala-D-Ala)-di-trans,octa-cis-undecaprenyl diphosphate = [GlcNAc-(1->4)-Mur2Ac(oyl-L-Ala-gamma-D-Glu-L-Lys-D-Ala-D-Ala)](n+1)-di-trans,octa-cis-undecaprenyl diphosphate + di-trans,octa-cis-undecaprenyl diphosphate + H(+) [RHEA:23708]
  Location: Cell inner membrane; Single-pass membrane protein
  Function: Peptidoglycan polymerase that catalyzes glycan chain elongation from lipid-linked precursors.
  Evidence for the pathway: by sequence model
Member: UDP-N-acetylglucosamine 1-carboxyvinyltransferase, gene murA (BF3702), UniProt Q64PY6, EC 2.5.1.7
  phosphoenolpyruvate + UDP-N-acetyl-alpha-D-glucosamine = UDP-N-acetyl-3-O-(1-carboxyvinyl)-alpha-D-glucosamine + phosphate [RHEA:18681]
  Location: Cytoplasm
  Evidence for the pathway: by sequence model
Member: UDP-N-acetylenolpyruvoylglucosamine reductase, gene murB (BF2985), UniProt Q64RZ8, EC 1.3.1.98
  UDP-N-acetyl-alpha-D-muramate + NADP(+) = UDP-N-acetyl-3-O-(1-carboxyvinyl)-alpha-D-glucosamine + NADPH + H(+) [RHEA:12248]
  Cofactors: FAD
  Location: Cytoplasm
  Function: Cell wall formation.
  Evidence for the pathway: by sequence model
Member: UDP-N-acetylmuramoylalanine--D-glutamate ligase, gene murD (BF0308), UniProt Q64ZL9, EC 6.3.2.9
  UDP-N-acetyl-alpha-D-muramoyl-L-alanine + D-glutamate + ATP = UDP-N-acetyl-alpha-D-muramoyl-L-alanyl-D-glutamate + ADP + phosphate + H(+) [RHEA:16429]
  Location: Cytoplasm
  Evidence for the pathway: by sequence model
Member: UDP-N-acetylmuramoyl-L-alanyl-D-glutamate--2,6-diaminopimelate ligase, gene murE (BF0310), UniProt Q64ZL7, EC 6.3.2.13
  UDP-N-acetyl-alpha-D-muramoyl-L-alanyl-D-glutamate + meso-2,6-diaminopimelate + ATP = UDP-N-acetyl-alpha-D-muramoyl-L-alanyl-gamma-D-glutamyl-meso-2,6-diaminopimelate + ADP + phosphate + H(+) [RHEA:23676]
  Cofactors: Mg(2+)
  Location: Cytoplasm
  Function: Catalyzes the addition of meso-diaminopimelic acid to the nucleotide precursor UDP-N-acetylmuramoyl-L-alanyl-D-glutamate (UMAG) in the biosynthesis of bacterial cell-wall peptidoglycan.
  Evidence for the pathway: by sequence model
Member: UDP-N-acetylglucosamine--N-acetylmuramyl-(pentapeptide) pyrophosphoryl-undecaprenol N-acetylglucosamine transferase, gene murG (BF0306), UniProt Q64ZM1, EC 2.4.1.227
  di-trans,octa-cis-undecaprenyl diphospho-N-acetyl-alpha-D-muramoyl-L-alanyl-D-glutamyl-meso-2,6-diaminopimeloyl-D-alanyl-D-alanine + UDP-N-acetyl-alpha-D-glucosamine = di-trans,octa-cis-undecaprenyl diphospho-[N-acetyl-alpha-D-glucosaminyl-(1->4)]-N-acetyl-alpha-D-muramoyl-L-alanyl-D-glutamyl-meso-2,6-diaminopimeloyl-D-alanyl-D-alanine + UDP + H(+) [RHEA:31227]
  Location: Cell inner membrane; Peripheral membrane protein; Cytoplasmic side
  Evidence for the pathway: by sequence model
